Organism: Streptococcus gordonii (strain Challis / ATCC 35105 / BCRC 15272 / CH1 / DL1 / V288)

Sub-pathway: L-tryptophan from chorismate
Step 2 of 5: Anthranilate phosphoribosyltransferase, gene trpD (SGO_0659), UniProt A8AW02, EC 2.4.2.18
  N-(5-phospho-beta-D-ribosyl)anthranilate + diphosphate = 5-phospho-alpha-D-ribose 1-diphosphate + anthranilate [RHEA:11768]
  Cofactors: Mg(2+)
  Evidence for the pathway: by sequence model
Step 3 of 5: N-(5'-phosphoribosyl)anthranilate isomerase, gene trpF (SGO_0661), UniProt A8AW04, EC 5.3.1.24
  N-(5-phospho-beta-D-ribosyl)anthranilate = 1-(2-carboxyphenylamino)-1-deoxy-D-ribulose 5-phosphate [RHEA:21540]
  Evidence for the pathway: by sequence model
Step 4 of 5: Indole-3-glycerol phosphate synthase, gene trpC (SGO_0660), UniProt A8AW03, EC 4.1.1.48
  1-(2-carboxyphenylamino)-1-deoxy-D-ribulose 5-phosphate + H(+) = (1S,2R)-1-C-(indol-3-yl)glycerol 3-phosphate + CO2 + H2O [RHEA:23476]
  Evidence for the pathway: by sequence model
Step 5 of 5: Tryptophan synthase alpha chain, gene trpA (SGO_0663), UniProt A8AW06, EC 4.2.1.20
  (1S,2R)-1-C-(indol-3-yl)glycerol 3-phosphate + L-serine = D-glyceraldehyde 3-phosphate + L-tryptophan + H2O [RHEA:10532]
  Evidence for the pathway: by sequence model

Pathway: L-tryptophan biosynthesis (amino-acid biosynthesis) in Streptococcus gordonii (strain Challis / ATCC 35105 / BCRC 15272 / CH1 / DL1 / V288).
